DLX6: pathway-derived functional interactions
Reactome functional interaction network. Organism: Homo sapiens.

- DLX6 is acted on by [expression control] CTBP2, TCF12.